EC 2.4.2.42: UDP-D-xylose:beta-D-glucoside alpha-1,3-D-xylosyltransferase (BRENDA)
Reaction: UDP-alpha-D-xylose + Glcbeta-Ser53-EGF-like domain of bovine factor IX(45-87) = UDP + Xylalpha(1-3)Glcbeta-Ser53-EGF-like domain of bovine factor IX(45-87)
Class: Transferases > Glycosyltransferases > Pentosyltransferases
Synonyms: beta-glucoside alpha-1,3-xylosyltransferase, UDP-D-xylose:beta-D-glucoside alpha-1,3-D-xylosyltransferase, UDP-D-xylose:beta-D-glucoside alpha-1,3-D-xylosytransferase
KEGG pathways: Other types of O-glycan biosynthesis

Omichi, K.; Aoki, K.; Minamida, S.; Hase S. Presence of UDP-D-xylose: beta-D-glucoside alpha-1,3-D-xylosyltransferase involved in the biosynthesis of the Xylalpha1-3Glcbeta-Ser structure of glycoproteins in the human hepatoma cell line HepG2 (1997), Eur. J. Biochem., 245, 143-146.
Organisms: Homo sapiens
Natural substrates and products: the enzyme is appears to be involved in the biosynthesis of the Xylalpha(1-3)Glcbeta-Ser structure of glycoproteins such as human blood coagulation factors VII and IX
Substrates and products: UDP-D-xylose + 2-(pyridin-2-ylamino)ethyl beta-D-glucopyranoside -> UDP + 2-(pyridin-2-ylamino)ethyl 3-O-alpha-D-xylopyranosyl-beta-D-glucopyranoside
Localisation: microsome
Source tissue: Hep-G2 cell
pH optimum: 7.2
pH range: 6.6-7.6 (pH 6.6: about 60% of maximal activity, pH 7.6: about 40% of maximal activity); 6.6-7.6 (pH 6.6: about 80% of maximal activity, pH 7.6: about 90% of maximal activity)
Names used: alpha-xyloside alpha-1,3-xylosyltransferase; beta-glucoside alpha-1,3-xylosyltransferase; UDP-D-xylose:beta-D-glucoside alpha-1,3-D-xylosytransferase

Ishimizu, T.; Sano, K.; Uchida, T.; Teshima, H.; Omichi, K.; Hojo, H.; Nakahara, Y.; Hase, S. Purification and substrate specificity of UDP-D-xylose:beta-D-glucoside alpha-1,3-D-xylosyltransferase involved in the biosynthesis of the Xylalpha1-3Xylalpha1-3Glcbeta1-O-Ser on epidermal growth factor-like domains (2007), J. Biochem., 141, 593-600.
Organisms: Bos taurus
Natural substrates and products: UDP-D-xylose + Glcbeta-Ser53-EGF-like domain of bovine factor IX(45-87) -> UDP + Xylalpha(1-3)Glcbeta-Ser53-EGF-like domain of bovine factor IX(45-87) (the enzyme is involved in the biosynthesis of the Xylalpha(1-3)Xylalpha(1-3)Glcbeta-1-O-Ser on epidermal growth factor-like domains)
Substrates and products: no activity with UDP-D-glucose; UDP-D-xylose + 2-(pyridin-2-ylamino)ethyl beta-D-glucopyranoside -> UDP + 2-(pyridin-2-ylamino)ethyl 3-O-alpha-D-xylopyranosyl-beta-D-glucopyranoside; UDP-D-xylose + D-glucose -> UDP + Xylalpha(1-3)Glc; UDP-D-xylose + Glcbeta-Ser53-EGF-like domain of bovine factor IX(45-87) -> UDP + Xylalpha(1-3)Glcbeta-Ser53-EGF-like domain of bovine factor IX(45-87) (activity is 12fold lower with reduced and alkylated Glc-EGF. This enzyme recognizes not only the glucose portion but also the tertiary structure of the EGF-like domain even though it transfers xylose to a glucose residue and not to peptide)
Metals and ions: Mn2+ (20 mM, 2fold increase in activity); 20 mM Ca2+, Mg2+ or Sr2+ has no effect on activity
Inhibitors (-): Co2+ (20 mM, 85% loss of activity); Cu2+ (20 mM, complete loss of activity); EDTA; Fe2+ (20 mM, complete loss of activity); Ni2+ (20 mM, 90% loss of activity)
KM: 0.034 mM for Glcbeta-Ser53-EGF-like domain of bovine factor IX(45-87) (pH 7.2, 37°C); 4.2 mM for 2-(pyridin-2-ylamino)ethyl beta-D-glucopyranoside (pH 7.2, 37°C)
Specific activity: 0.075 µmol/min/mg
Localisation: microsome
Source tissue: liver
pH optimum: 7 (around)
pH range: 6-8 (pH 6.0: about 30% of maximal activity, pH 8.0: about 70% of maximal activity)
Temperature optimum: 37 °C (assay at)
Names used: UDP-D-xylose:beta-D-glucoside alpha-1,3-D-xylosyltransferase